2,4,5,2',4',5'-hexachlorobiphenyl (part 2 of 2)
Homo sapiens, Comparative Toxicogenomics Database, MeSH C014024

- [perfluorooctanoic acid co-treated with perfluorooctane sulfonic acid co-treated with Dichlorodiphenyl Dichloroethylene co-treated with 2,4,5,2',4',5'-hexachlorobiphenyl co-treated with Hexachlorobenzene] results in increased expression of MMP2 mRNA (PMID 33571556)
- picropodophyllin inhibits the reaction [[perfluorooctanoic acid co-treated with perfluorooctane sulfonic acid co-treated with Dichlorodiphenyl Dichloroethylene co-treated with 2,4,5,2',4',5'-hexachlorobiphenyl co-treated with Hexachlorobenzene] results in increased activity of MMP2 protein] (PMID 33571556)
- acetovanillone inhibits the reaction [2,4,5,2',4',5'-hexachlorobiphenyl results in increased phosphorylation of NCF1 protein] (PMID 20299304)
- 2,4,5,2',4',5'-hexachlorobiphenyl binds to and results in increased activity of NR1I2 protein (PMID 16054614)
- 2,4,5,2',4',5'-hexachlorobiphenyl inhibits the reaction [Budesonide results in increased activity of NR3C1 protein] (PMID 21782008)
- Acetylcysteine inhibits the reaction [2,4,5,2',4',5'-hexachlorobiphenyl results in increased expression of PDK1 mRNA] (PMID 30821169)
- 2,4,5,2',4',5'-hexachlorobiphenyl results in increased expression of and affects the localization of and results in increased activity of PKM protein (PMID 30821169)
- Acetylcysteine inhibits the reaction [2,4,5,2',4',5'-hexachlorobiphenyl results in increased expression of PKM protein] (PMID 30821169)
- [2,4,5,2',4',5'-hexachlorobiphenyl co-treated with Tetradecanoylphorbol Acetate] results in increased expression of POT1 mRNA (PMID 26330309)
- 2,4,5,2',4',5'-hexachlorobiphenyl inhibits the reaction [[Dimethyl Sulfoxide co-treated with Tretinoin] results in increased expression of POT1 mRNA] (PMID 26330309)
- 2,4,5,2',4',5'-hexachlorobiphenyl promotes the reaction [Benzo(a)pyrene results in increased phosphorylation of and results in decreased activity of RAF1 protein] (PMID 20840854)
- Acetylcysteine inhibits the reaction [2,4,5,2',4',5'-hexachlorobiphenyl results in increased expression of SLC2A1 mRNA] (PMID 30821169)
- [perfluorooctanoic acid co-treated with perfluorooctane sulfonic acid co-treated with Dichlorodiphenyl Dichloroethylene co-treated with 2,4,5,2',4',5'-hexachlorobiphenyl co-treated with Hexachlorobenzene] results in decreased expression of SLC2A4 mRNA (PMID 34311058)
- [perfluorooctanoic acid co-treated with perfluorooctane sulfonic acid co-treated with Dichlorodiphenyl Dichloroethylene co-treated with 2,4,5,2',4',5'-hexachlorobiphenyl co-treated with Hexachlorobenzene] results in decreased expression of SLC2A4 protein (PMID 34311058)
- STF-31 inhibits the reaction [[perfluorooctanoic acid co-treated with perfluorooctane sulfonic acid co-treated with Dichlorodiphenyl Dichloroethylene co-treated with 2,4,5,2',4',5'-hexachlorobiphenyl co-treated with Hexachlorobenzene] results in decreased expression of SLC2A4 mRNA] (PMID 34311058)
- STF-31 inhibits the reaction [[perfluorooctanoic acid co-treated with perfluorooctane sulfonic acid co-treated with Dichlorodiphenyl Dichloroethylene co-treated with 2,4,5,2',4',5'-hexachlorobiphenyl co-treated with Hexachlorobenzene] results in decreased expression of SLC2A4 protein] (PMID 34311058)
- Filipin inhibits the reaction [2,4,5,2',4',5'-hexachlorobiphenyl results in increased phosphorylation of SRC protein] (PMID 19632255)
- methyl-beta-cyclodextrin inhibits the reaction [2,4,5,2',4',5'-hexachlorobiphenyl results in increased phosphorylation of SRC protein] (PMID 19632255)
- 2,4,5,2',4',5'-hexachlorobiphenyl affects the reaction [[Tretinoin co-treated with Dimethyl Sulfoxide] results in increased expression of TERC mRNA] (PMID 26330309)
- 2,4,5,2',4',5'-hexachlorobiphenyl affects the reaction [[Tretinoin co-treated with Dimethyl Sulfoxide] results in increased expression of TERF1 mRNA] (PMID 26330309)
- [2,4,5,2',4',5'-hexachlorobiphenyl co-treated with Tetradecanoylphorbol Acetate] results in decreased expression of TERF1 mRNA (PMID 26330309)
- 2,4,5,2',4',5'-hexachlorobiphenyl affects the reaction [Tetradecanoylphorbol Acetate results in increased expression of TERF2 mRNA] (PMID 26330309)
- [2,4,5,2',4',5'-hexachlorobiphenyl co-treated with Dimethyl Sulfoxide co-treated with Tretinoin] results in decreased expression of TERF2 mRNA (PMID 26330309)
- 2,4,5,2',4',5'-hexachlorobiphenyl promotes the reaction [Tetradecanoylphorbol Acetate results in decreased activity of TERT protein] (PMID 26330309)
- 2,4,5,2',4',5'-hexachlorobiphenyl promotes the reaction [[Tretinoin co-treated with Dimethyl Sulfoxide] results in decreased activity of TERT protein] (PMID 26330309)
- [Industrial Waste results in increased abundance of 2,4,5,2',4',5'-hexachlorobiphenyl] which results in decreased expression of TG protein (PMID 31454572)
- acetovanillone inhibits the reaction [2,4,5,2',4',5'-hexachlorobiphenyl results in decreased expression of TJP1 protein] (PMID 20299304)
- 2,4,5,2',4',5'-hexachlorobiphenyl promotes the reaction [Benzo(a)pyrene affects the localization of and results in increased expression of TP53 protein] (PMID 24954032)
- 2,4,5,2',4',5'-hexachlorobiphenyl promotes the reaction [Benzo(a)pyrene results in increased phosphorylation of and results in increased expression of TP53 protein] (PMID 20840854)
- 2,4,5,2',4',5'-hexachlorobiphenyl promotes the reaction [dibenzo(a,l)pyrene affects the localization of and results in increased expression of TP53 protein] (PMID 24954032)
- Okadaic Acid inhibits the reaction [2,4,5,2',4',5'-hexachlorobiphenyl promotes the reaction [Benzo(a)pyrene affects the localization of TP53 protein]] (PMID 24954032)
- Okadaic Acid promotes the reaction [2,4,5,2',4',5'-hexachlorobiphenyl promotes the reaction [Benzo(a)pyrene results in increased expression of TP53 protein]] (PMID 24954032)
- pyrazolanthrone inhibits the reaction [2,4,5,2',4',5'-hexachlorobiphenyl results in decreased expression of TRHR protein] (PMID 22889935)
- 2,4,5,2',4',5'-hexachlorobiphenyl inhibits the reaction [Thyroxine binds to TTR protein] (PMID 21357386)
- 4-((3-bromophenyl)amino)-6,7-dimethoxyquinazoline inhibits the reaction [2,4,5,2',4',5'-hexachlorobiphenyl results in increased expression of VCAM1 protein] (PMID 19632255)
- 4-amino-5-(4-methylphenyl)-7-(tert-butyl)pyrazolo(3,4-d)pyrimidine inhibits the reaction [2,4,5,2',4',5'-hexachlorobiphenyl results in increased expression of VCAM1 protein] (PMID 19632255)
- acetovanillone inhibits the reaction [2,4,5,2',4',5'-hexachlorobiphenyl results in increased expression of VCAM1 protein] (PMID 19632255)
- AG 1879 inhibits the reaction [2,4,5,2',4',5'-hexachlorobiphenyl results in increased expression of VCAM1 protein] (PMID 19632255)
- alpha-cyano-(3,4-dihydroxy)-N-benzylcinnamide inhibits the reaction [2,4,5,2',4',5'-hexachlorobiphenyl results in increased expression of VCAM1 protein] (PMID 19632255)
- diphenyleneiodonium inhibits the reaction [2,4,5,2',4',5'-hexachlorobiphenyl results in increased expression of VCAM1 protein] (PMID 19632255)
- Filipin inhibits the reaction [2,4,5,2',4',5'-hexachlorobiphenyl results in increased expression of VCAM1 protein] (PMID 19632255)
- methyl-beta-cyclodextrin inhibits the reaction [2,4,5,2',4',5'-hexachlorobiphenyl results in increased expression of VCAM1 protein] (PMID 19632255)
- NSC 23766 inhibits the reaction [2,4,5,2',4',5'-hexachlorobiphenyl results in increased expression of VCAM1 protein] (PMID 19632255)
- [2,2',4,4'-tetrabromodiphenyl ether co-treated with 2,4,5,2',4',5'-hexachlorobiphenyl] results in decreased expression of XRCC1 mRNA (PMID 18948301)
- [2,2',4,4'-tetrabromodiphenyl ether co-treated with 2,4,5,2',4',5'-hexachlorobiphenyl] results in increased expression of XRCC3 mRNA (PMID 18948301)

Effects on cell and tissue processes:
- 2,4,5,2',4',5'-hexachlorobiphenyl inhibits the reaction [Benzo(a)pyrene results in increased apoptotic process], in Hep G2 Cells (PMID 24954032)
- Okadaic Acid inhibits the reaction [2,4,5,2',4',5'-hexachlorobiphenyl inhibits the reaction [Benzo(a)pyrene results in increased apoptotic process]], in Hep G2 Cells (PMID 24954032)
- [perfluorooctanoic acid co-treated with perfluorooctane sulfonic acid co-treated with Dichlorodiphenyl Dichloroethylene co-treated with 2,4,5,2',4',5'-hexachlorobiphenyl co-treated with Hexachlorobenzene] affects ATP metabolic process, in Granulosa Cells, Cell Line, Transformed (PMID 34311058)
- [[perfluorooctanoic acid co-treated with perfluorooctane sulfonic acid co-treated with Dichlorodiphenyl Dichloroethylene co-treated with 2,4,5,2',4',5'-hexachlorobiphenyl co-treated with Hexachlorobenzene] affects ATP metabolic process] which results in increased abundance of Adenosine Triphosphate, in Granulosa Cells, Cell Line, Transformed (PMID 34311058)
- [3,4,5,3',4'-pentachlorobiphenyl co-treated with 2,4,5,2',4',5'-hexachlorobiphenyl co-treated with Atrazine co-treated with Niclosamide co-treated with nonachlor co-treated with bisphenol S] inhibits the reaction [EGF protein results in increased cell chemotaxis], in Embryo, Mammalian, Trophoblasts, Cell Line, Transformed (PMID 38185387)
- [3,4,5,3',4'-pentachlorobiphenyl co-treated with 2,4,5,2',4',5'-hexachlorobiphenyl co-treated with Atrazine co-treated with Niclosamide co-treated with nonachlor co-treated with bisphenol S] results in decreased cell chemotaxis, in Embryo, Mammalian, Trophoblasts, Cell Line, Transformed (PMID 38185387)
- IGF1R protein affects the reaction [[perfluorooctanoic acid co-treated with perfluorooctane sulfonic acid co-treated with Dichlorodiphenyl Dichloroethylene co-treated with 2,4,5,2',4',5'-hexachlorobiphenyl co-treated with Hexachlorobenzene] results in increased cell chemotaxis], in Ovary, Cell Line, Tumor, Spheroids, Cellular (PMID 33571556)
- [perfluorooctanoic acid co-treated with perfluorooctane sulfonic acid co-treated with Dichlorodiphenyl Dichloroethylene co-treated with 2,4,5,2',4',5'-hexachlorobiphenyl co-treated with Hexachlorobenzene] results in increased cell chemotaxis, in Ovary, Cell Line, Tumor, Spheroids, Cellular (PMID 33571556)
- 2,4,5,2',4',5'-hexachlorobiphenyl results in increased cell migration, in Ovary, Cell Line, Tumor (PMID 33571556)
- [perfluorooctanoic acid co-treated with perfluorooctane sulfonic acid co-treated with Dichlorodiphenyl Dichloroethylene co-treated with 2,4,5,2',4',5'-hexachlorobiphenyl co-treated with Hexachlorobenzene] results in increased cell migration, in Ovary, Cell Line, Tumor (PMID 33571556)
- 2,4,5,2',4',5'-hexachlorobiphenyl results in decreased cell population proliferation, in Chondrocytes, Cell Line, Transformed (PMID 25659934)
- [3,4,5,3',4'-pentachlorobiphenyl co-treated with 2,4,5,2',4',5'-hexachlorobiphenyl co-treated with Atrazine co-treated with Niclosamide co-treated with nonachlor co-treated with bisphenol S] affects cell population proliferation, in Embryo, Mammalian, Trophoblasts, Cell Line, Transformed (PMID 38185387)
- EGF protein affects the reaction [[3,4,5,3',4'-pentachlorobiphenyl co-treated with 2,4,5,2',4',5'-hexachlorobiphenyl co-treated with Atrazine co-treated with Niclosamide co-treated with nonachlor co-treated with bisphenol S] affects cell population proliferation], in Embryo, Mammalian, Trophoblasts, Cell Line, Transformed (PMID 38185387)
- 2,4,5,2',4',5'-hexachlorobiphenyl results in decreased cellular iron ion homeostasis, in Hep G2 Cells (PMID 25686467)
- [bisphenol A co-treated with 2,4,5,2',4',5'-hexachlorobiphenyl co-treated with Benzo(a)pyrene co-treated with perfluorooctane sulfonic acid] results in decreased cellular metabolic process, in Granulosa Cells, Cell Line (PMID 34929288)
- [perfluorooctanoic acid co-treated with perfluorooctane sulfonic acid co-treated with Dichlorodiphenyl Dichloroethylene co-treated with 2,4,5,2',4',5'-hexachlorobiphenyl co-treated with Hexachlorobenzene] results in increased cellular metabolic process, in Granulosa Cells, Cell Line, Transformed, Mitochondria (PMID 34311058)
- 2,4,5,2',4',5'-hexachlorobiphenyl affects ceramide biosynthetic process, in Neurons, Cell Line, Tumor (PMID 34627992)
- [2,4,5,2',4',5'-hexachlorobiphenyl affects ceramide biosynthetic process] which results in decreased abundance of ceramide 1-phosphate, in Neurons, Cell Line, Tumor (PMID 34627992)
- 2,4,5,2',4',5'-hexachlorobiphenyl affects chromatin organization, in Spermatozoa (PMID 15687046)
- 2,4,5,2',4',5'-hexachlorobiphenyl results in increased cognition, in Brain (PMID 28270159)
- 2,4,5,2',4',5'-hexachlorobiphenyl results in decreased developmental growth, in Body Regions (PMID 25742056)
- 2,4,5,2',4',5'-hexachlorobiphenyl results in decreased developmental growth (PMID 21851983)
- 2,4,5,2',4',5'-hexachlorobiphenyl results in decreased DNA methylation, in Blood (PMID 20064773)
- 2,4,5,2',4',5'-hexachlorobiphenyl inhibits the reaction [EGF protein results in increased epidermal growth factor receptor signaling pathway], in Cell Line, Tumor (PMID 29329451)
- [perfluorooctanoic acid co-treated with perfluorooctane sulfonic acid co-treated with Dichlorodiphenyl Dichloroethylene co-treated with 2,4,5,2',4',5'-hexachlorobiphenyl co-treated with Hexachlorobenzene] results in decreased establishment of endothelial barrier, in Ovary, Cell Line, Tumor, Spheroids, Cellular (PMID 33571556)
- [bisphenol A co-treated with 2,4,5,2',4',5'-hexachlorobiphenyl co-treated with Benzo(a)pyrene co-treated with perfluorooctane sulfonic acid] affects estrogen metabolic process, in Granulosa Cells, Cell Line (PMID 34929288)
- [[bisphenol A co-treated with 2,4,5,2',4',5'-hexachlorobiphenyl co-treated with Benzo(a)pyrene co-treated with perfluorooctane sulfonic acid] affects estrogen metabolic process] which results in decreased abundance of Estradiol, in Granulosa Cells, Cell Line (PMID 34929288)
- 2,4,5,2',4',5'-hexachlorobiphenyl affects ganglioside metabolic process, in Neurons, Cell Line, Tumor (PMID 34627992)
- [2,4,5,2',4',5'-hexachlorobiphenyl affects ganglioside metabolic process] which results in decreased abundance of G(M1) Ganglioside, in Neurons, Cell Line, Tumor (PMID 34627992)
- [perfluorooctanoic acid co-treated with perfluorooctane sulfonic acid co-treated with Dichlorodiphenyl Dichloroethylene co-treated with 2,4,5,2',4',5'-hexachlorobiphenyl co-treated with Hexachlorobenzene] results in decreased glucose import, in Granulosa Cells, Cell Line, Transformed (PMID 34311058)
- 2,4,5,2',4',5'-hexachlorobiphenyl inhibits the reaction [[Tretinoin co-treated with Dimethyl Sulfoxide] results in increased granulocyte differentiation], in HL-60 Cells (PMID 26330309)
- 2,4,5,2',4',5'-hexachlorobiphenyl affects hormone metabolic process, in Blood (PMID 17938741)
- 2,4,5,2',4',5'-hexachlorobiphenyl affects hypermethylation of CpG island, in Leukocytes (PMID 25585924)
- 2,4,5,2',4',5'-hexachlorobiphenyl results in decreased IgA receptor activity, in Serum (PMID 26649893)
- 2,4,5,2',4',5'-hexachlorobiphenyl results in decreased IgG receptor activity, in Serum (PMID 26649893)
- 2,4,5,2',4',5'-hexachlorobiphenyl affects learning, in Brain (PMID 32521479)
- [perfluorooctanoic acid co-treated with perfluorooctane sulfonic acid co-treated with Dichlorodiphenyl Dichloroethylene co-treated with 2,4,5,2',4',5'-hexachlorobiphenyl co-treated with Hexachlorobenzene] results in increased mitochondrion organization, in Granulosa Cells, Cell Line, Transformed, Mitochondria (PMID 34311058)
- 2,4,5,2',4',5'-hexachlorobiphenyl promotes the reaction [Tetradecanoylphorbol Acetate results in increased monocyte differentiation], in HL-60 Cells (PMID 26330309)
- 2,4,5,2',4',5'-hexachlorobiphenyl results in decreased neural crest cell migration, in Neural Stem Cells, Cell Line (PMID 26238599)
- [perfluorooctanoic acid co-treated with perfluorooctane sulfonic acid co-treated with Dichlorodiphenyl Dichloroethylene co-treated with 2,4,5,2',4',5'-hexachlorobiphenyl co-treated with Hexachlorobenzene] results in increased oxidative phosphorylation, in Granulosa Cells, Cell Line, Transformed, Mitochondria (PMID 34311058)
- 2,4,5,2',4',5'-hexachlorobiphenyl inhibits the reaction [EGF protein results in increased positive regulation of ERK1 and ERK2 cascade], in Cell Line, Tumor (PMID 29329451)
- 2,4,5,2',4',5'-hexachlorobiphenyl results in increased positive regulation of glycolytic process, in HeLa Cells (PMID 30821169)
- 2,4,5,2',4',5'-hexachlorobiphenyl results in increased positive regulation of intracellular estrogen receptor signaling pathway, in Hep G2 Cells (PMID 25686467)
- [perfluorooctanoic acid co-treated with perfluorooctane sulfonic acid co-treated with Dichlorodiphenyl Dichloroethylene co-treated with 2,4,5,2',4',5'-hexachlorobiphenyl co-treated with Hexachlorobenzene] results in increased positive regulation of mitochondrial membrane potential, in Granulosa Cells, Cell Line, Transformed, Mitochondria (PMID 34311058)
- 2,4,5,2',4',5'-hexachlorobiphenyl results in increased production of molecular mediator of immune response, in Blood (PMID 18995849)
- [bisphenol A co-treated with 2,4,5,2',4',5'-hexachlorobiphenyl co-treated with Benzo(a)pyrene co-treated with perfluorooctane sulfonic acid] affects progesterone metabolic process, in Granulosa Cells, Cell Line (PMID 34929288)
- [[bisphenol A co-treated with 2,4,5,2',4',5'-hexachlorobiphenyl co-treated with Benzo(a)pyrene co-treated with perfluorooctane sulfonic acid] affects progesterone metabolic process] which results in increased abundance of Progesterone, in Granulosa Cells, Cell Line (PMID 34929288)
- [perfluorooctanoic acid co-treated with perfluorooctane sulfonic acid co-treated with Dichlorodiphenyl Dichloroethylene co-treated with 2,4,5,2',4',5'-hexachlorobiphenyl co-treated with Hexachlorobenzene] affects progesterone secretion, in Granulosa Cells, Cell Line, Transformed (PMID 34311058)
- [[perfluorooctanoic acid co-treated with perfluorooctane sulfonic acid co-treated with Dichlorodiphenyl Dichloroethylene co-treated with 2,4,5,2',4',5'-hexachlorobiphenyl co-treated with Hexachlorobenzene] affects progesterone secretion] which results in increased secretion of Progesterone, in Granulosa Cells, Cell Line, Transformed (PMID 34311058)
- 2,4,5,2',4',5'-hexachlorobiphenyl results in increased reactive oxygen species biosynthetic process, in HeLa Cells (PMID 30821169)
- 2,4,5,2',4',5'-hexachlorobiphenyl inhibits the reaction [EGF protein results in increased receptor-mediated endocytosis], in Cell Line, Tumor (PMID 29329451)
- 2,4,5,2',4',5'-hexachlorobiphenyl affects regulation of G1/S transition of mitotic cell cycle, in HL-60 Cells (PMID 26330309)
- [Polychlorinated Biphenyls results in increased abundance of 2,4,5,2',4',5'-hexachlorobiphenyl] which affects regulation of telomere maintenance, in Blood Cells (PMID 32300848)
- 2,4,5,2',4',5'-hexachlorobiphenyl affects spermatogenesis, in Spermatozoa (PMID 15687046)
- 2,4,5,2',4',5'-hexachlorobiphenyl affects sphingosine metabolic process, in Neurons, Cell Line, Tumor (PMID 34627992)
- [2,4,5,2',4',5'-hexachlorobiphenyl affects sphingosine metabolic process] which results in decreased abundance of dihydrosphingosine 1-phosphate, in Neurons, Cell Line, Tumor (PMID 34627992)
- [2,4,5,2',4',5'-hexachlorobiphenyl affects sphingosine metabolic process] which results in decreased abundance of sphingosine 1-phosphate, in Neurons, Cell Line, Tumor (PMID 34627992)
- 2,4,5,2',4',5'-hexachlorobiphenyl affects thyroid hormone metabolic process, in Serum (PMID 19750101)
